Cytochrome c oxidase subunit 7A2, mitochondrial (gene COX7A2, UniProt P14406, HMDBP03042, locus 6q12); also called Cytochrome c oxidase subunit VIIa-L, Cytochrome c oxidase subunit VIIa-liver/heart, Cytochrome c oxidase subunit VIIaL

Organism: Homo sapiens
Type: enzyme
Location: Mitochondrion inner membrane
General function: Involved in cytochrome-c oxidase activity
Specific function: This protein is one of the nuclear-coded polypeptide chains of cytochrome c oxidase, the terminal oxidase in mitochondrial electron transport
Domains: COX7a (PF02238)

Associated metabolites
Oxygen; Water

Gene Ontology
Component: mitochondrial respiratory chain; membrane part; cell part; mitochondrial membrane part
Function: heme-copper terminal oxidase activity; cytochrome-c oxidase activity; oxidoreductase activity; catalytic activity; electron carrier activity

References
PMID 14574404, PMID 14702039, PMID 15489334, PMID 1309697, PMID 2550906, PMID 11004498